L-proline biosynthesis in Mycobacterium marinum (strain ATCC BAA-535 / M)

Class: Amino-acid biosynthesis

Sub-pathway: L-glutamate 5-semialdehyde from L-glutamate
Step 1 of 2: Glutamate 5-kinase, gene proB (MMAR_3764), UniProt B2HMG0, EC 2.7.2.11
  L-glutamate + ATP = L-glutamyl 5-phosphate + ADP [RHEA:14877]
  Location: Cytoplasm
  Function: Catalyzes the transfer of a phosphate group to glutamate to form L-glutamate 5-phosphate.
  Evidence for the pathway: by sequence model
Step 2 of 2: Gamma-glutamyl phosphate reductase, gene proA (MMAR_3753), UniProt B2HME9, EC 1.2.1.41
  L-glutamate 5-semialdehyde + phosphate + NADP(+) = L-glutamyl 5-phosphate + NADPH + H(+) [RHEA:19541]
  Location: Cytoplasm
  Function: Catalyzes the NADPH-dependent reduction of L-glutamate 5-phosphate into L-glutamate 5-semialdehyde and phosphate. The product spontaneously undergoes cyclization to form 1-pyrroline-5-carboxylate.
  Evidence for the pathway: by sequence model
